RHEA:85571: 3-(5-oxo-2-sulfanylideneimidazolidin-4-yl)propanoate + H2O = hydantoin-5-propanoate + hydrogen sulfide + H(+)

Left side:
- 3-(5-oxo-2-sulfanylideneimidazolidin-4-yl)propanoate: CHEBI:233560; formula C6H7N2O3S, charge -1; SMILES O=C([O-])CCC1NC(=S)NC1=O
- H2O [water]: CHEBI:15377; formula H2O, charge 0; SMILES O
Right side:
- hydantoin-5-propanoate [hydantoin-5-propionate]: CHEBI:133476; formula C6H7N2O4, charge -1; SMILES O=C([O-])CCC1NC(=O)NC1=O
- hydrogen sulfide [hydrosulfide]: CHEBI:29919; formula HS, charge -1; SMILES [SH-]
- H(+) [hydron]: CHEBI:15378; formula H, charge 1; SMILES [H+]
Reaction SMILES (left to right): O=C([O-])CCC1NC(=S)NC1=O.[H]O[H]>>O=C([O-])CCC1NC(=O)NC1=O.[H][S-].[H+]
Status: approved, chemically balanced.

Enzymes curated in Swiss-Prot (2 proteins, 2 organisms):
- Burkholderia sp. (strain HME13): ertC, 3-(5-oxo-2-thioxoimidazolidin-4-yl)propionic acid desulfhydrase (P0DY10; physiological direction left-to-right; experimental; PMID:33624775, PMID:37766390)
- Paenibacillus sp. (strain Soil724D2): ASG85_10325, 3-(5-oxo-2-thioxoimidazolidin-4-yl)propionic acid desulfhydrase (A0A0Q9K5G9; physiological direction left-to-right; experimental; PMID:33544568)

Literature: PMID:33624775, PMID:37766390, PMID:33544568
